MNXR186237: reaction in the MetaNetX namespace

Reaction: 7-hydroxy-bacteriochlorophyllide-c + 5'-deoxyadenosine + H(+) + L-methionine = CPD-18867 + S-adenosyl-L-methionine + H2O
Mass and charge balanced.
Compounds:
- 7-hydroxy-bacteriochlorophyllide-c (MNXM1100974; seedM:cpd36112), C34H33MgN4O5*3, charge -1, SMILES [*]CC1=C2C=C3C(CC([*])[*])=C(CO)C4=CC5=C(C(C)O)C(C)=C6C(C)=C7[C@@H](C)[C@H](CCC(=O)[O-])C8=C9CC(=O)C1=C9N2[Mg](N56)(N78)~N43
- 5'-deoxyadenosine (MNXM1103313; chebi:17319), C10H13N5O3, charge 0, SMILES C[C@H]1O[C@@H](N2C=NC3=C2N=CN=C3N)[C@H](O)[C@@H]1O
- H(+) (MNXM1; mnx:PROTON), H, charge 1, SMILES [H+]
- L-methionine (MNXM738804; chebi:57844), C5H11NO2S, charge 0, SMILES CSCC[C@H]([NH3+])C(=O)[O-]
- CPD-18867 (MNXM1101003; seedM:cpd36314), C34H33MgN4O4*3, charge -1, SMILES [*]CC1=C2C=C3C(CC([*])[*])=C(C)C4=CC5=C(C(C)O)C(C)=C6C(C)=C7[C@@H](C)[C@H](CCC(=O)[O-])C8=C9CC(=O)C1=C9N2[Mg](N56)(N78)~N43
- S-adenosyl-L-methionine (MNXM1363767; chebi:59789), C15H23N6O5S, charge 1, SMILES C[S+](CC[C@H]([NH3+])C(=O)[O-])C[C@H]1O[C@@H](N2C=NC3=C2N=CN=C3N)[C@H](O)[C@@H]1O
- H2O (WATER; mnx:WATER), H2O, charge 0, SMILES [H]O[H]

The same reaction in each source database:
- ModelSEED rxn45322: H2O + S-Adenosyl-L-methionine + CPD-18867 = L-Methionine + H+ + 5'-Deoxyadenosine + 7-hydroxy-bacteriochlorophyllide-c
